O-methyltransferase tpcA (gene TPCA, UniProt Q4WQZ7, HMDBP12602); also called Trypacidin synthesis protein A

Organism: Aspergillus fumigatus Af293
EC: 2.1.1.283
Specific function: O-methyltransferase; part of the gene cluster that mediates the biosynthesis of trypacidin, a mycotoxin with antiprotozoal activity and that plays a role in the infection process (PubMed:26278536, PubMed:26242966). The pathway begins with the synthesis of atrochrysone thioester by the polyketide synthase (PKS) tpcC (PubMed:26242966). The atrochrysone carboxyl ACP thioesterase tpcB then breaks the thioester bond and releases the atrochrysone carboxylic acid from tpcC (PubMed:26242966). The decarboxylase tpcK converts atrochrysone carboxylic acid to atrochrysone which is further reduced into emodin anthrone (PubMed:26242966). The next step is performed by the emodin anthrone oxygenase tpcL that catalyzes the oxidation of emodinanthrone to emodin (PubMed:26242966). Emodin O-methyltransferase encoded by tpcA catalyzes methylation of the 8-hydroxy group of emodin to form questin (PubMed:26242966). Ring cleavage of questin by questin oxidase tpcI leads to desmethylsulochrin via several intermediates including questin epoxide (By similarity). Another methylation step catalyzed by tpcM leads to the formation of sulochrin which is further converted to monomethylsulfochrin by tpcH. Finally, the tpcJ catalyzes the conversion of monomethylsulfochrin to trypacidin (PubMed:26242966). Trypacidin is toxic for human pulmonary and bronchial epithelial cells by initiating the intracellular formation of nitric oxide (NO) and hydrogen peroxide (H(2)O(2)), thus triggering host necrotic cell death (PubMed:22319557). The trypacidin pathway is also able to produce endocrocin via a distinct route from the endocrocin Enc pathway (PubMed:26242966).
Domains: Methyltransf_2 (PF00891)

Associated metabolites
Anthrone

Gene Ontology
Biological process: methylation; secondary metabolite biosynthetic process
Molecular function: O-methyltransferase activity

References
PMID 16372009, PMID 22319557, PMID 26278536, PMID 26242966